# LAX1 (lymphocyte transmembrane adaptor 1)

Organism: Homo sapiens
Source: PhosphoSitePlus regulatory sites

Modified sites with a known effect (4):
- Y193 phosphorylation: SSEDSHDyVNVPTAE | domain LAX | function: molecular association, regulation | process: transcription, inhibited; signaling pathway regulation | protein binding: GRB2 (induced); GADS (induced); PIK3R1 (induced) | PMID 12359715; 18981125
- Y268 phosphorylation: SSQISNDyVNMTGLD | domain LAX | function: molecular association, regulation | process: transcription, inhibited; signaling pathway regulation | protein binding: GRB2 (induced); GADS (induced); PIK3R1 (induced) | PMID 12359715; 18981125
- Y294 phosphorylation: AFQCCRDyENVPAAD | domain LAX | function: molecular association, regulation | process: transcription, inhibited; signaling pathway regulation | protein binding: GRB2 (induced); GADS (induced); PIK3R1 (induced) | PMID 12359715; 18981125
- Y373 phosphorylation: SNEDSSDyENVLTAK | domain LAX | function: molecular association, regulation | process: transcription, inhibited; signaling pathway regulation | protein binding: GRB2 (induced); GADS (induced); PIK3R1 (induced) | PMID 12359715; 18981125

Protein type: Adaptor/scaffold; Membrane protein, integral
UniProt: Q8IWV1
